Pathway: adenosylcobalamin biosynthesis
Organism: Gluconacetobacter diazotrophicus (strain ATCC 49037 / DSM 5601 / CCUG 37298 / CIP 103539 / LMG 7603 / PAl5)

Class: Cofactor biosynthesis

Sub-pathway: precorrin-2 from uroporphyrinogen III
Step 1 of 1: Siroheme synthase, gene cysG (GDI0165), UniProt A9H259, EC 2.1.1.107, 1.3.1.76, 4.99.1.4
  uroporphyrinogen III + 2 S-adenosyl-L-methionine = precorrin-2 + 2 S-adenosyl-L-homocysteine + H(+) [RHEA:32459]
  precorrin-2 + NAD(+) = sirohydrochlorin + NADH + 2 H(+) [RHEA:15613]
  siroheme + 2 H(+) = sirohydrochlorin + Fe(2+) [RHEA:24360]
  Function: Multifunctional enzyme that catalyzes the SAM-dependent methylations of uroporphyrinogen III at position C-2 and C-7 to form precorrin-2 via precorrin-1. Then it catalyzes the NAD-dependent ring dehydrogenation of precorrin-2 to yield sirohydrochlorin. Finally, it catalyzes the ferrochelation of sirohydrochlorin to yield siroheme.
  Evidence for the pathway: by sequence model

Sub-pathway: sirohydrochlorin from precorrin-2
Step 1 of 1: Siroheme synthase, gene cysG (GDI0165), UniProt A9H259, EC 2.1.1.107, 1.3.1.76, 4.99.1.4
  uroporphyrinogen III + 2 S-adenosyl-L-methionine = precorrin-2 + 2 S-adenosyl-L-homocysteine + H(+) [RHEA:32459]
  precorrin-2 + NAD(+) = sirohydrochlorin + NADH + 2 H(+) [RHEA:15613]
  siroheme + 2 H(+) = sirohydrochlorin + Fe(2+) [RHEA:24360]
  Evidence for the pathway: by sequence model
